(R)-piperazine-2-carboxamide amidohydrolase
KEGG reaction R09647

[Equation]
(R)-Piperazine-2-carboxamide + H2O <=> (R)-Piperazine-2-carboxylate + Ammonia

[Compounds]
- H2O (C00001, H2O)
- Ammonia (C00014, NH3)
- (R)-Piperazine-2-carboxamide (C19778)
- (R)-Piperazine-2-carboxylate (C19780, C5H10N2O2)

[Substrate-product pairs]
- (R)-Piperazine-2-carboxamide / (R)-Piperazine-2-carboxylate (RC02596)

[Enzymes]
- (R)-amidase (EC 3.5.1.100)

[Cross-references]
- RHEA: 26545
